Curated chemical-gene interactions, Comparative Toxicogenomics Database
Organism: Callitrichinae

Interactions in context:
- [the compound results in decreased activity of CYP2C19 protein] which results in decreased oxidation of Propranolol (PMID 19853591)

Compound: N-3-benzylnirvanol (MeSH C454675)
